Text mining of the figure suggests these Homo sapiens genes: HHIP-AS1, HHIP, SHH, GLI1, SMO, RUNX2

Caption: The schematic diagram of lncRNA HHIP-AS1/HHIP modulating osteogenic differentiation of BM-MSCs. lncRNA HHIP-AS1 bound to HHIP mRNA through complementary base pairing. This interaction increased ELAVL1 binding to HHIP mRNA and thus improved the mRNA stability and expression. HHIP protein can binds to SHH, which suppresses the activation of SMO by SHH. As the result, osteogenic differentiation of BM-MSCs induced by Hedgehog signal is suppressed.
Paper: lncRNA HHIP-AS1/HHIP modulates osteogenic differentiation of BM-MSCs by regulating Hedgehog signaling pathway. Xin-Hua Yin, et al. Aging (Albany NY). 2022 Nov 15;14(21):8839-8855. PMC9699766, F7
Pathway figure: lncRNA HHIP-AS1/HHIP modulates osteogenic differentiation of BM-MSCs by regulating Hedgehog signaling pathway
